Beta-carotene biosynthesis in Synechococcus elongatus (strain ATCC 33912 / PCC 7942 / FACHB-805) (Anacystis nidulans R2)

Class: Carotenoid biosynthesis

Member: Lycopene beta cyclase, gene crtL (Synpcc7942_2062), UniProt Q55276, EC 5.5.1.19
  a carotenoid psi-end derivative => a carotenoid beta-end derivative [RHEA:55620] PMID:7919981, PMID:8344419
  all-trans-lycopene => gamma-carotene [RHEA:32219] PMID:7919981, PMID:8344419
  gamma-carotene => all-trans-beta-carotene [RHEA:32239] PMID:7919981, PMID:8344419
  all-trans-neurosporene => beta-zeacarotene [RHEA:67976] PMID:7919981
  Cofactors: FAD
  Regulation: Inhibited by the bleaching herbicide 2-(4-methylphenoxy)triethylamine hydrochloride (MPTA).
  Function: Catalyzes the double cyclization reaction which converts lycopene to beta-carotene (PubMed:7919981, PubMed:8344419). It also converts neurosporene to the monocyclic beta-zeacarotene but does not cyclize zeta-carotene (PubMed:7919981).
  Evidence for the pathway: experimental (PMID:7919981, PMID:8344419)
